# Igf2bp1 (insulin-like growth factor 2 mRNA binding protein 1)

Organism: Rattus norvegicus
Source: PhosphoSitePlus regulatory sites

Modified sites with a known effect (2):
- S181 phosphorylation: RGQPRQGsPVAAGAP | function: molecular association, regulation; intracellular localization | protein binding: KIF5A (disrupted) | other binding: RNA (induced) | note: IGF2BP1 mobility | PMID 28500298
- Y396 phosphorylation: SVTGAAPyGSFMQAP | process: translation, altered | PMID 20631164

Protein type: RNA-binding; Translation
UniProt: Q8CGX0
